MNXR154706: Metabolism (Formation/Degradation) of ArgAlaPhe

Reaction: L-alanine (MNXM1105732) + L-arginine (MNXM739527) + L-phenylalanine (MNXM741664) = Arginyl-Alanine-Phenylalanine (MNXM744618) + 2 H2O (WATER)
Mass and charge balanced.
Compounds:
- L-alanine (MNXM1105732; chebi:57972), C3H7NO2, charge 0, SMILES C[C@H]([NH3+])C(=O)[O-]
- L-arginine (MNXM739527; chebi:32682), C6H15N4O2, charge 1, SMILES NC(=[NH2+])NCCC[C@H]([NH3+])C(=O)[O-]
- L-phenylalanine (MNXM741664; chebi:58095), C9H11NO2, charge 0, SMILES [NH3+][C@@H](CC1=CC=CC=C1)C(=O)[O-]
- Arginyl-Alanine-Phenylalanine (MNXM744618; biggM:argalaphe), C18H29N6O4, charge 1, SMILES C[C@H](NC(=O)[C@H](N)CCCNC(N)=[NH2+])C(=O)N[C@H](CC1=CC=CC=C1)C(=O)O
- H2O (WATER; mnx:WATER), H2O, charge 0, SMILES [H]O[H]

The same reaction in each source database:
- BiGG ARGALAPHEr (Metabolism (Formation/Degradation) of ArgAlaPhe): L-Alanine + L-Arginine + L-Phenylalanine = 2 H2O H2O + Arginyl-Alanine-Phenylalanine
- VMH ARGALAPHEr: 2 Water + Arginyl-Alanine-Phenylalanine => L-alanine + L-arginine + L-phenylalanine
